Organism: Mus musculus

Receptors in cell-cell communication lists:
- Slc2a1 (Solute carrier family 2, facilitated glucose transporter member 1): listed by MEBOCOST; metabolite transporter
- Slc2a2 (Solute carrier family 2, facilitated glucose transporter member 2): listed by MEBOCOST; metabolite transporter
- Slc2a3 (Solute carrier family 2, facilitated glucose transporter member 3): listed by MEBOCOST; metabolite transporter

Ligand: D-Mannose